The Probable Protein Translocating Porphyromonas gingivalis Porin (PorT) Family (TC 1.B.44)
============================================================

Transporter Classification Database family. Class 1: Channels/Pores; subclass 1.B: β-Barrel Porins. Superfamily: Outer Membrane Pore-forming Protein I (OMPP-I) Superfamily.

The Gram-negative priodontopathogenic bacterium, Porphyromonas gingivalis, secretes proteinases (gingipains) and adhesin complexes as virulence factors to the cell surface or external milieu. Mutants in the porT gene showed weak gingipain activities in cell lysates. The precursor forms of gingipains and the adhesins accumulated in the periplasm and lacked the N-terminal signal peptide regions. However, they were not further processed. The final processing steps are known to occur after passage of the proteins through the outer membrane on the cell surface. Products of the kgp, rgpA, rgpB and hagA genes are all apparently exported across the outer membrane via PorT. It is not known if other constituents play a role (Sato et al., 2005). PorT has 244 aas, a strongly hydrophobic leader sequence (hydrophobic TMS at residues 9-27), and 8 amphipathic transmembrane β-strands (Nguyen et al., 2009). It is homologous throughout most of its length with a hypothetical protein (Chut02002746; BAA36600) from Cytophaga hutchinsonii (225 aas; 33% identity, 54% similarity; e-21).